Pathway figure: TSP1 and ligands in glucose metabolism and diabetes mellitus
Paper: Thrombospondin 1 in Metabolic Diseases. Linda S. Gutierrez, et al. Front Endocrinol (Lausanne). 2021;12:638536. PMC8040975, F3
Automatic matches of the figure's words to Homo sapiens gene names (unchecked): CD36, CD47, SIRPA, UCP2, TGFB1
Automatic matches of the figure's words to Mus musculus gene names (unchecked): Cd36, Cd47, Sirpa, Tsp1, Ucp2, smc, Tgfb1

Caption: Effects of TSP1 and ligands in glucose metabolism and diabetes mellitus. TSP1 protects the pancreatic endothelium and controls angiogenesis by enhancing insulin production and release. TSP1 also blocks the formation of uncoupling protein 2 (UCP2), a mitochondrial protein involved in oxidation and reactive oxygen species (ROS) metabolism. Under normal glycemic conditions, TSP1 inhibits glycolysis promoting the production of more ATP and pro-insulin. However, under hyperglycemic conditions and by activating TGFβ1, TSP1 accelerates the inflammation and fibrotic changes in multiple organs, especially in the kidney, leading to diabetic nephropathy and other diabetic complications. The TSP1 receptors CD36 and CD47 can inhibit the proliferation and migration of endothelial and smooth muscle cells, thereby contributing to endothelial dysfunction in diabetes. In this context, CD47 regulates SMC migration by binding mainly to TSP1 while limiting its association with SIRP1α. Activation of the hexosamine pathway and glycosylated products can induce further endothelial damage, with generation of ROS and delay of the wound-healing process in diabetes. Hyperglycemia will inhibit PKG and induce upstream stimulatory factor 2 (USF2), promoting the upregulation of TSP1 in diabetes. However, all these effects mediated by TSP1 in the glucose metabolism may be regulated by microRNAs.
